Source: MetaCyc pathway diagram

Processes:
1. H2O + a 3-O-acetylated rhamnogalacturonan I => acetate + a rhamnogalacturonan type I
   catalysed by: rhamnogalacturonan acetylesterase
2. a 2-O-acetylated rhamnogalacturonan I + H2O => acetate + a rhamnogalacturonan type I
   catalysed by: rhamnogalacturonan acetylesterase
3. H2O + a rhamnogalacturonan type I => [rhamnogalacturonan I oligosaccharide]-β-D-galacturonate + α-L-rhamnose-[rhamnogalacturonan I oligosaccharide]
   catalysed by: RhgA
4. α-L-rhamnose-[rhamnogalacturonan I oligosaccharide] + H2O => α-D-galacturonate-[rhamnogalacturonan I oligosaccharide] + β-L-rhamnopyranose
   catalysed by: rhamnogalacturonan rhamnohydrolase
5. α-D-galacturonate-[rhamnogalacturonan I oligosaccharide] + H2O => α-L-rhamnose-[rhamnogalacturonan I oligosaccharide] + β-D-galacturonate
   catalysed by: rhamnogalacturonan galacturonohydrolase
6. a rhamnogalacturonan type I + H2O => 4-deoxy-4,5-unsaturated α-D-galactopyranosyluronate-[rhamnogalacturonan I oligosaccharide] + [rhamnogalacturonan I oligosaccharide]-α-L-rhamnose
   catalysed by: RhgB; YesW [extracellular region]

The pathway described above is: rhamnogalacturonan type I degradation I

Identifier: PWY-6769
